lipid IVA biosynthesis (P. putida) (MetaCyc pathway; reactions matched in BKMS-react)

- acyl-[acyl-carrier-protein]-UDP-N-acetylglucosamine O-acyltransferase (EC 2.3.1.129) [Escherichia coli K-12 lpxA; Arabidopsis thaliana LPXA]: R-3-hydroxydecanoyl-[acyl carrier protein] + UDP-N-acetylglucosamine = [acyl-carrier protein] + UDP-3-O-hydroxydecanoyl-N-acetylglucosamine
   note: natural substrates, generic, protein
   ids: MetaCyc RXN-20789; BRENDA BS398236
- UDP-3-O-acyl-N-acetylglucosamine deacetylase (EC 3.5.1.108) [Escherichia coli K-12 lpxC; Arabidopsis thaliana LPXC1, LPXC2, LPXC3, LPXC4, LPXC5]: UDP-3-O-[(3R)-3-hydroxydecanoyl]-N-acetyl-alpha-D-glucosamine + H2O = UDP-3-O-[(3R)-3-hydroxydecanoyl]-alpha-D-glucosamine + acetate
   note: natural substrates
   ids: MetaCyc RXN-20788; BRENDA BS406837
- UDP-3-O-(3-hydroxyacyl)glucosamine N-acyltransferase (EC 2.3.1.191) [Escherichia coli K-12 lpxD; Arabidopsis thaliana LPXD1]: (3R)-3-hydroxydodecanoyl-[acp] + UDP-3-O-[(3R)-3-hydroxydecanoyl]-alpha-D-glucosamine = UDP-2-N-[(3R)-3-hydroxydodecanoyl]-3-O-[(3R)-3-hydroxydecanoyl]-alpha-D-glucosamine + soluble [acyl-carrier protein] + H+
   note: natural substrates, generic, protein
   ids: MetaCyc RXN-20787
- lipid-A-disaccharide synthase (EC 2.4.1.182) [Escherichia coli K-12 lpxB; Arabidopsis thaliana LPXB]: lipid X (P. putida) + UDP-2-N-[(3R)-3-hydroxydodecanoyl]-3-O-[(3R)-3-hydroxydecanoyl]-alpha-D-glucosamine = lipid A disaccharide (P. putida) + UDP + H+
   note: natural substrates
   ids: MetaCyc RXN-20785
- UDP-2,3-diacylglucosamine diphosphatase (EC 3.6.1.54) [Escherichia coli K-12 lpxH]: UDP-2-N-[(3R)-3-hydroxydodecanoyl]-3-O-[(3R)-3-hydroxydecanoyl]-alpha-D-glucosamine + H2O = lipid X (P. putida) + UMP + H+
   note: natural substrates
   ids: MetaCyc RXN-20786
- tetraacyldisaccharide 4'-kinase (EC 2.7.1.130) [Escherichia coli K-12 lpxK; Arabidopsis thaliana LPXK]: lipid A disaccharide (P. putida) + ATP = lipid IVA (P. putida) + ADP + H+
   note: natural substrates
   ids: MetaCyc RXN-20784
Gene names in square brackets are Swiss-Prot proteins with that EC number.